Curated chemical-gene interactions, Comparative Toxicogenomics Database
Organism: Mus musculus

The compound results in increased expression of mRNA:
- Gclc, Gclm, Gsr, Hmox1, Nqo1 (PMID 20211940)
- Il1b, Il6, Nos2, Tnf (PMID 18164123)
- Ptgs2 (PMID 22353212)

The compound results in increased secretion of protein:
- Il1b, Il6, Tnf (PMID 18164123)

The compound results in increased expression of protein:
- Hspa5, Ran (PMID 27421776)

The compound results in increased phosphorylation of protein:
- Mapk1, Mapk3 (PMID 18164123)

The compound results in decreased expression of mRNA:
- Bdnf (PMID 19189864)

The compound results in increased expression of protein alternative form:
- Esr2 (PMID 27634370)

The compound results in increased activity of protein:
- Gpt (PMID 17265426)

The compound results in increased degradation of protein:
- Nfkbia (PMID 18164123)

The compound affects the localization of protein:
- Rela (PMID 18164123)

Interactions in context:
- the compound inhibits the reaction [Colforsin results in increased expression of BDNF protein] (PMID 19189864)
- CYP2E1 protein results in increased susceptibility to the compound (PMID 19638432)
- NFE2L2 promotes the reaction [the compound results in increased expression of GCLC mRNA] (PMID 20211940)
- NFE2L2 promotes the reaction [the compound results in increased expression of GCLM mRNA] (PMID 20211940)
- NFE2L2 promotes the reaction [the compound results in increased expression of GSR mRNA] (PMID 20211940)
- NFE2L2 promotes the reaction [the compound results in increased expression of HMOX1 mRNA] (PMID 20211940)
- the compound inhibits the reaction [IL1B protein results in increased activity of [NFKB1 protein binds to RELA protein]] (PMID 16815550)
- the compound inhibits the reaction [IL1B protein results in increased degradation of NFKBIA protein] (PMID 16815550)
- MAPK1 protein affects the reaction [the compound results in increased activity of [NFKB1 protein binds to RELA protein]] (PMID 18164123)
- MAPK3 protein affects the reaction [the compound results in increased activity of [NFKB1 protein binds to RELA protein]] (PMID 18164123)
- NFE2L2 promotes the reaction [the compound results in increased expression of NQO1 mRNA] (PMID 20211940)
- NFE2L2 results in decreased susceptibility to the compound (PMID 20211940)
- the compound inhibits the reaction [Lipopolysaccharides results in increased activity of [NFKB1 protein binds to RELA protein]] (PMID 16815550)
- the compound results in increased activity of [NFKB1 protein binds to RELA protein] (PMID 18164123)
- the compound inhibits the reaction [Lipopolysaccharides results in increased degradation of NFKBIA protein] (PMID 16815550)
- 2-(2-amino-3-methoxyphenyl)-4H-1-benzopyran-4-one inhibits the reaction [the compound results in increased expression of NOS2 mRNA] (PMID 18164123)
- 3-(4-methylphenylsulfonyl)-2-propenenitrile inhibits the reaction [the compound results in increased expression of NOS2 mRNA] (PMID 18164123)
- the compound results in increased expression of and results in increased activity of PTGS2 protein (PMID 22353212)
- 2-(2-amino-3-methoxyphenyl)-4H-1-benzopyran-4-one inhibits the reaction [the compound results in increased expression of PTGS2 protein] (PMID 22353212)
- 2-(4-morpholinyl)-8-phenyl-4H-1-benzopyran-4-one inhibits the reaction [the compound results in increased expression of PTGS2 protein] (PMID 22353212)
- SB 203580 inhibits the reaction [the compound results in increased expression of PTGS2 protein] (PMID 22353212)

Effects on cell and tissue processes:
- the compound results in decreased glutathione biosynthetic process, in Liver (PMID 17265426)
- the compound results in decreased glutathione biosynthetic process, in Spleen (PMID 17265426)
- [the compound results in decreased glutathione biosynthetic process] which results in increased chemical synthesis of Glutathione analog, in Liver (PMID 17265426)

Compound: 1-bromopropane (MeSH C118559)
